EC 2.1.1.50, loganate O-methyltransferase (SABIO-RK enzyme)
Other names: S-adenosyl-L-methionine:loganate 11-O-methyltransferase; loganate methyltransferase; S-adenosyl-L-methionine:loganic acid methyltransferase
Class: Transferases > Transferring one-carbon groups > Methyltransferases

Reactions measured:
- S-Adenosyl-L-methionine + Loganate <-> S-Adenosyl-L-homocysteine + Loganin
- S-Adenosyl-L-methionine + Secologanate <-> S-Adenosyl-L-homocysteine + Secologanin